MNXR196627: reaction in the MetaNetX namespace

Reaction: 2,4,4',6-tetrahydroxydibenzoylmethane (MNXM1364779) = 2,5,7-trihydroxy-2-(4-hydroxyphenyl)-2,3-dihydro-4H-chromen-4-one (MNXM14266)
Mass and charge balanced.
Compounds:
- 2,4,4',6-tetrahydroxydibenzoylmethane (MNXM1364779; chebi:75418), C15H12O6, charge 0, SMILES O=C(CC(=O)C1=C(O)C=C(O)C=C1O)C1=CC=C(O)C=C1
- 2,5,7-trihydroxy-2-(4-hydroxyphenyl)-2,3-dihydro-4H-chromen-4-one (MNXM14266; chebi:142230), C15H12O6, charge 0, SMILES O=C1CC(O)(C2=CC=C(O)C=C2)OC2=C1C(O)=CC(O)=C2

The same reaction in each source database:
- MetaCyc RXN-11684: 2-hydroxynaringenin <=> 1-(4-hydroxyphenyl)-3-(2,4,6-trihydroxyphenyl)propane-1,3-dione
